HIF-1A regulation in cancer
Another road leads to HIF-1 activation: implications for prostate cancer progression. Yao Dai, et al. Asian J Androl. 2012 Mar;14(2):241-242. PMC3735083, F1

HIF-1α regulation in cancer. HIF-1α can be activated in both O2-dependent and -independent manners. In addition, Yuan et al. propose an alternative pathway that may amplify HIF-1 signaling in prostate cancer. CDK, cyclin-dependent kinase; Cul3, Cullin 3; HIF-1α, hypoxia-inducible factor 1 alpha; mTOR, mammalian target of rapamycin; PML, promyelocytic leukemia.

Text mining of the figure suggests these Homo sapiens genes: MTOR, PML, PIN1, CDK1, KLHL20, CUL3
